# Mapk8 (mitogen-activated protein kinase 8)

Organism: Mus musculus
Source: PhosphoSitePlus kinase-substrate dataset
Notation: residue and position, then seven residues on each side, with modifiable residues in lower case

Substrates (37):
- Atf2 (activating transcription factor 2): T51 sVIVADQtPtPtRFL (in vivo, human kinase); T53 IVADQtPtPtRFLKN (in vivo, human kinase); T51 sVIVADQtPtPtRFL (in vivo and in vitro); T53 IVADQtPtPtRFLKN (in vivo)
- Bad (BCL2-associated agonist of cell death): T201 NLGKGGStPSQ____ in Bcl-2_BAD (in vivo and in vitro, human kinase); S112 ETRsRHssyPAGtEE in Bcl-2_BAD (in vivo and in vitro); S128 EGMEEELsPFRGRsR in Bcl-2_BAD (in vitro); T201 NLGKGGStPSQ____ in Bcl-2_BAD (in vivo and in vitro)
- Bcl2 (B cell leukemia/lymphoma 2): S70 RDMAARtsPLRPLVA (in vivo and in vitro, human kinase)
- Bcl2l11 (BCL2 like 11): S114 DKStQtPsPPCQAFN (in vivo, human kinase); S65 GPLAPPAsPGPFATR (in vitro, human kinase); S100 FSFDTDRsPAPMsCD (in vivo, human kinase); T112 sCDKStQtPsPPCQA (in vivo, human kinase); S65 GPLAPPAsPGPFATR (in vivo); T112 sCDKStQtPsPPCQA (in vivo)
- Ctnnb1 (catenin beta 1): S191 SRHAIMRsPQMVSAI (in vivo, human kinase); S605 LFVQLLYsPIENIQR in Arm (in vivo, human kinase)
- Dcx (doublecortin): S332 StPKsKQsPIStPts (in vitro, human kinase); S332 StPKsKQsPIStPts (in vivo)
- Dicer1 (dicer 1, ribonuclease type III): S1456 IDSMLMGsGAFVRkI in Ribonuclease_3 (in vivo)
- Dusp8 (dual specificity phosphatase 8): S520 LDsPGtPsPDGPWCF (in vivo, human kinase); S515 GWVPPLDsPGtPsPD (in vivo, human kinase); T518 PPLDsPGtPsPDGPW (in vivo, human kinase)
- Elk3 (ETS transcription factor ELK3): S359 IHFWSSLsPVAPLsP (in vivo and in vitro); S365 LsPVAPLsPARLQGP (in vivo and in vitro)
- Foxo3 (forkhead box O3): S573 SAkHQQQsPASQSMQ (in vivo, human kinase)
- Gap43 (growth associated protein 43): T172 VtDAAAttPAAEDAA in Neuromodulin (in vivo, human kinase); S96 tDAAPAtsPkAEEPs in Neuromodulin (in vivo, human kinase)
- H2ax (H2A.X variant histone): S139 GkKAsQAsQEy____ (in vivo and in vitro)
- H3f3b (H3.3 histone B): S28 ATkAArksAPSTGGV in Histone (in vitro)
- Irs1 (insulin receptor substrate 1): S307 tEsITAtsPAsMVGG (in vitro, rat kinase); S307 tEsITAtsPAsMVGG (in vivo)
- Irs2 (insulin receptor substrate 2): S488 GSAsASGsPSDPGFM (in vitro, human kinase)
- Irx3 (Iroquois related homeobox 3): S389 APPTLQLsPAAAAAA (in vivo); S361 SLAETATsPDNPRRS (in vivo)
- Itch (itchy, E3 ubiquitin protein ligase): S199 kRANGNNsPSLSNGG (in vitro, human kinase); T222 PSRPPPPtPRRPASV (in vitro, human kinase); S232 RPASVNGsPSTNSDS (in vitro, human kinase)
- Itpr1 (inositol 1,4,5-trisphosphate receptor 1): S1755 RPSGRREsLtsFGNG (in vivo, human kinase)
- Jdp2 (Jun dimerization protein 2): T148 VRTDsVRtPEsEGNP (in vitro)
- Jun (Jun proto-oncogene, AP-1 transcription factor subunit): S63 kNsDLLtsPDVGLLK in Jun (in vivo and in vitro, human kinase); S73 VGLLKLAsPELERLI in Jun (in vivo and in vitro); T93 GHITTtPtPtQFLCP in Jun (in vivo and in vitro); T91 sNGHITTtPtPtQFL in Jun (in vivo and in vitro); S63 kNsDLLtsPDVGLLK in Jun (in vivo and in vitro)
- Lsr (lipolysis stimulated lipoprotein receptor): S288 PGDFDRTsSVGGHSS (in vivo and in vitro)
- Mafb (MAF bZIP transcription factor B): T62 VSSTPLstPCssVPs (in vivo and in vitro, human kinase)
- Mapk8ip3 (mitogen-activated protein kinase 8 interacting protein 3): T287 SVPSAAVtPLNESLQ (in vivo and in vitro, human kinase); T266 GQSSAAAtPSTTGTK (in vivo and in vitro, human kinase); T276 TTGTKSNtPtSSVPS (in vivo and in vitro, human kinase)
- Marcksl1 (MARCKS-like 1): T183 PQAAEPstPsGPEsG in MARCKS (in vivo, human kinase); S120 GGDssAssPtEEEQE in MARCKS (in vivo, human kinase); T148 QEGKAAAtPEsQEPQ in MARCKS (in vivo, human kinase); T183 PQAAEPstPsGPEsG in MARCKS (in vitro); S120 GGDssAssPtEEEQE in MARCKS (in vitro); T148 QEGKAAAtPEsQEPQ in MARCKS (in vitro)
- Nfatc2 (nuclear factor of activated T cells, cytoplasmic, calcineurin dependent 2): S170 YREPLCLsPAssGss (in vitro, human kinase); S223 PRtsPIMsPRTsLAE (in vitro, human kinase); T116 PsPRIEItPSHELMQ (in vivo and in vitro, human kinase); S110 PAGAsGPsPRIEItP (in vitro, human kinase); S219 AHYsPRtsPIMsPRT (in vitro, human kinase); T332 WKtsPDPtPVSTAPS (in vitro, human kinase)
- Nrl (neural retina leucine zipper gene): S50 PYSSVPPsPTFSEPG (in vivo, human kinase); S50 PYSSVPPsPTFSEPG (in vitro)
- Pou5f1 (POU domain, class 5, transcription factor 1): S347 VPVtALGsPMHSN__ (in vitro, human kinase)
- Pparg (peroxisome proliferator activated receptor gamma): S112 AIkVEPAsPPYYSEK (in vivo)
- Ppm1j (protein phosphatase 1J): S92 HAGRAVQsPPDTGRR (in vivo and in vitro, human kinase); T202 PPLCLPStPGtPGAP (in vivo and in vitro, human kinase); T205 CLPStPGtPGAPSPS (in vivo and in vitro, human kinase)
- Pycard (PYD and CARD domain containing): Y144 SVLTEGQyQAVRAET in CARD (in vivo)
- Rxra (retinoid X receptor alpha): S265 NMGLNPSsPNDPVTN in Hormone_recep (in vivo); S61 SPISTLSsPINGMGP in Nuc_recep-AF1 (in vivo); S75 PPFSVISsPMGPHSM in Nuc_recep-AF1 (in vivo); T87 HSMSVPTtPTLGFGT in Nuc_recep-AF1 (in vivo)
- Shc1 (src homology 2 domain-containing transforming protein C1): S36 TPPEELPsPSASSLG (in vivo and in vitro, human kinase)
- Sirt1 (sirtuin 1): S46 DGPGLGRsPGEPsAA (in vivo)
- Stat1 (signal transducer and activator of transcription 1): S727 tDNLLPMsPEEFDEM in STAT1_TAZ2bind (in vitro, human kinase); S727 tDNLLPMsPEEFDEM in STAT1_TAZ2bind (in vivo)
- Stat3 (signal transducer and activator of transcription 3): S727 NtIDLPMsPRTLDSL (in vitro)
- Stmn1 (stathmin 1): S38 sVPdFPLsPPKKKDL in Stathmin (in vivo and in vitro, human kinase); S25 QAFELILsPRskEsV in Stathmin (in vivo and in vitro, human kinase)
- Stmn2 (stathmin-like 2): S62 ELILKPPsPIsEAPR in Stathmin (in vivo); S73 EAPRTLAsPKKKDLs in Stathmin (in vivo)
